Possible Homo sapiens genes, matched automatically to the figure's text: VV, FADD, BID, BCL2, CASP9

Caption: Cellular apoptosis pathways and intervention by both cellular anti-apoptotic proteins and viral proteins encoded by oncolytic Ad, HSV and VV. A simplified description of intrinsic, extrinsic apoptosis pathways as well as key players (e.g. interferon pathway and p53) and their interactions are included. Also illustrated are mechanisms that viruses employed to block apoptosis, and some cellular anti-apoptotic proteins which are often over-expressed in cancer cells. Two recent dissected anti-apoptotic proteins encoded by VV, F1L [] and N1L [], are illustrated. This figure is modified from a figure by Liu and Kirn, 2005 [].
Paper: Oncolytic Virotherapy: Molecular Targets in Tumor-Selective Replication and Carrier Cell-Mediated Delivery of Oncolytic Viruses. Z. Sheng Guo, et al. Biochim Biophys Acta. ;1785(2):217-231. PMC2888475, F1
Pathway figure: Cellular apoptosis pathways and intervention by both cellular anti-apoptotic proteins and viral proteins encoded by oncolytic Ad, HSV and VV
